Pathway figure: The split pathway of m-DAP synthesis for the formation of m-DAP and l-lysine as present in C
Paper: Different Modes of Diaminopimelate Synthesis and Their Role in Cell Wall Integrity: a Study with Corynebacterium glutamicum. Axel Wehrmann, et al. J Bacteriol. 1998 Jun;180(12):3159-3165. PMC107817, F1
Text mining of the figure suggests these Homo sapiens genes: AKR1C1

Caption: The split pathway of m-DAP synthesis for the formation of m-DAP and l-lysine as present in C. glutamicum. On the left is shown the succinylase variant, on the right the dehydrogenase variant. Some bacteria have only the succinylase or dehydrogenase variant. The third acetylase variant is comparable to the succinylase variant but uses acetyl groups instead of succinyl groups. SuccCoA, succinyl coenzyme A; CoA, coenzyme A.
